A KEGG ortholog group

Pathways:
  Cytokine-cytokine receptor interaction (map04060)
  JAK-STAT signaling pathway (map04630)
  Th17 cell differentiation (map04659)
  Pathways in cancer (map05200)
  Inflammatory bowel disease (map05321)

Diseases:
  Crohn disease (H00286)
  Inflammatory bowel disease (IBD) (H01227)
  Ulcerative colitis (H01466)

Functional classification:
  KEGG Orthology (KO) > Brite Hierarchies > Protein families: signaling and cellular processes > Cytokine receptors
  Cytokine receptors > Interleukin receptor families > IL6/12 receptor family

The ortholog described above: interleukin 23 receptor
KEGG ortholog K05065
Symbol: IL23R

Genes in model organisms:
  Homo sapiens (human): IL23R
  Mus musculus (house mouse): Il23r
  Rattus norvegicus (rat): Il23r

Cross-references:
  GO: 0042019

References:
  Parham C et al. A receptor for the heterodimeric cytokine IL-23 is composed of IL-12Rbeta1 and a novel cytokine receptor subunit, IL-23R. J Immunol 168:5699-708 (2002) doi:10.4049/jimmunol.168.11.5699
